Pathway: L-proline biosynthesis
Organism: Verminephrobacter eiseniae (strain EF01-2)

Class: Amino-acid biosynthesis

Sub-pathway: L-glutamate 5-semialdehyde from L-glutamate
Step 1 of 2: Glutamate 5-kinase, gene proB (Veis_3914), UniProt A1WPR4, EC 2.7.2.11
  L-glutamate + ATP = L-glutamyl 5-phosphate + ADP [RHEA:14877]
  Location: Cytoplasm
  Function: Catalyzes the transfer of a phosphate group to glutamate to form L-glutamate 5-phosphate.
  Evidence for the pathway: by sequence model
Step 2 of 2: Gamma-glutamyl phosphate reductase, gene proA (Veis_0963), UniProt A1WGI4, EC 1.2.1.41
  L-glutamate 5-semialdehyde + phosphate + NADP(+) = L-glutamyl 5-phosphate + NADPH + H(+) [RHEA:19541]
  Location: Cytoplasm
  Function: Catalyzes the NADPH-dependent reduction of L-glutamate 5-phosphate into L-glutamate 5-semialdehyde and phosphate. The product spontaneously undergoes cyclization to form 1-pyrroline-5-carboxylate.
  Evidence for the pathway: by sequence model
